Pathway: AMP biosynthesis via salvage pathway
Organism: Listeria innocua serovar 6a (strain ATCC BAA-680 / CLIP 11262)

Class: Purine metabolism

Sub-pathway: AMP from ADP
Step 1 of 1: Adenylate kinase, gene adk (lin2760), UniProt Q927M8, EC 2.7.4.3
  AMP + ATP = 2 ADP [RHEA:12973]
  Location: Cytoplasm
  Evidence for the pathway: by sequence model

Sub-pathway: AMP from adenine
Step 1 of 1: Adenine phosphoribosyltransferase, gene apt (lin1559), UniProt P0A2X6, EC 2.4.2.7
  AMP + diphosphate = 5-phospho-alpha-D-ribose 1-diphosphate + adenine [RHEA:16609]
  Location: Cytoplasm
  Function: Catalyzes a salvage reaction resulting in the formation of AMP, that is energically less costly than de novo synthesis.
  Evidence for the pathway: by sequence model
